Sulfur amino acid metabolism, and its connections with the one carbon metabolism
The Sulfur Metabolite Lanthionine: Evidence for a Role as a Novel Uremic Toxin. Alessandra F. Perna, et al. Toxins (Basel). 2017 Jan;9(1):26. PMC5308258, Figure 1

Sulfur amino acid metabolism, and its connections with the one carbon metabolism. The essential sulfur amino acid l-methionine is the precursor of homocysteine (Hcy) in the methionine-Hcy cycle (green), in which methionine is first enzymatically activated to S-adenosylmethionine (AdoMet) in an ATP-dependent reaction. AdoMet is the universal methyl donor for about 50 different methyltransferases. The AdoMet demethylated product, i.e., AdoHcy, is the immediate Hcy precursor in a fully reversible reaction. AdoHcy is a powerful competitive methyltransferase inhibitor, although under normal conditions, this inhibition is hampered by prompt removal of AdoHcy hydrolysis products (Hcy and adenosine). Hcy can be remethylated to methionine, in a reaction catalyzed by methionine synthase, a l-5-methyltetrahydrofolate-dependent (MTHF) enzyme, yielding tetrahydrofolate (THF). Hcy is also the precursor of l-cysteine through transsulfuration (blue), a two-step pyridoxal phosphate-dependent pathway, catalyzed by cystathionine-β-synthase (CBS) which condenses l-serine and Hcy, forming cystathionine, followed by its hydrolysis to l-cysteine (Cys) and α-keto-butyrate (α-KB), catalyzed by cystathionine-γ-lyase (CSE). Cys is in turn the precursor of glutathione (GSH). Both CBS and CSE may independently catalyze hydrogen sulfide (H2S; yellow) biosynthesis, by using Cys (or Hcy as an alternative substrate) (see also ). The partitioning of sulfur amino acid metabolism between transsulfuration and H2S formation is highly regulated. CBS and CSE are crucially regulated by many modulators, also including the availability of cystathionine produced by CBS. It has been reported that, under acute conditions, in human embryonic kidney cells, endoplasmic reticulum (ER) stress, induced by thapsigargin treatment, induces CSE and triggers a change from the transient induction of the complete transsulfuration pathway to preferential H2S production. An increase of CO, produced by heme-oxigenase-2 overexpression in these cells, inhibits CBS and, in the absence of ER stress, switches CSE activity from the cystathionine hydrolysis mode, where cystathionine is converted into cysteine (and eventually GSH), to H2S production from cysteine. The latter condition may mimic the consequences of chronic CBS-impairing mutations underpinning homocystinuria []. Conversely, in hemodialysis patients, both oxidative stress and cystathionine are increased [].
